Automatic matches of the figure's words to Homo sapiens gene names (unchecked): JAG1, JAG2, DLL1, LFNG, MFNG, NOTCH1, NOTCH3, NOTCH4, DVL1, ADAM17, DVL2, DVL3, NUMB, NCSTN, DTX1, DTX2, APH1A, DTX3, APH1B, TLE1, CTBP1, CTBP2, TLE2, RBPJ, HDAC1, HDAC2, TLE6, NCOR2, ATXN1, SNW1, RBPJL, MAML1, CREBBP, CIRSR, EP300, MAML2, KAT2B, MAML3, HES1, HEY1, HEY2, HES5, PTCRA, HEYL

Caption: (A) Tree of life of the whole genome alignment dataset with branches accelerated in PREs that are associated with Notch signaling highlighted in orange. Of the 100 internal branches tested, only 11 (light blue) showed no acceleration in PREs associated with Notch signaling genes. Clade block colors as in Fig. 1. (B) The core Notch signaling pathway according to the KEGG database [Kanehisa et al. 2016] with proteins highlighted according to the amount of acceleration observed in their associated PREs. Of the 47 core Notch signaling genes for which we had data, 45 showed acceleration within their PREs and 43 showed acceleration in more than branch. Numbers behind gene names show the number of branches on which PREs contacting the gene were accelerated (Tab. S7)
Paper: Evolutionary innovation in conserved regulatory elements across the mammalian tree of life. Severin Uebbing, et al. bioRxiv. 2024 Jan 31;NA(NA). PMC10862883, F5
Pathway figure: Acceleration within PREs widely affects the Notch signaling pathway
